Pathway figure: Regulation and Modification of GSDMD Signaling in Diseases
Paper: The Regulation and Modification of GSDMD Signaling in Diseases. Zihao Li, et al. Front Immunol. 2022;13:893912. PMC9237231, F4
Text mining of the figure suggests these Homo sapiens genes: TRIM21, GSDMD, NINJ1, MROS, RIPK1, FADD

Caption: The stabilization and modification of GSDMD. (1) Shigella flexneri can secret the effector protein OspC3 to inhibit the function of caspase-4/11 via arginine ADP-riboxanation modification, leading to the inactivation of GSDMD signaling. (2) A novel binding protein of GSDMD called TRIM21 can stabilize GSDMD in quiescent cell while it promotes the oligomerization of GSDMD-NT for pyroptosis in stimulated cell. (3) In neutrophils, intracellular protease inhibitors Serpinb1a and Serpinb6a suppressed GSDMD-mediated neutrophil pyroptosis by inhibiting Cathepsin G (CATG) which promoting the cleavage of GSDMD. (4) The absence of NINJ1 in macrophage results in impaired plasma membrane rupture, but GSDMD remained the capacity of inducing the formation of membrane pores. (5) GSDMD succination not only prevents its interaction with caspases but also limits its processing, oligomerization and the ability to induce cell death. (6) Rag-Ragulator complex has the capacity to promote oligomerization of GSDMD in pyroptosis via mTORC1-ROS pathway. (7) Rag-Ragulator complex was involved in FADD-RIPK1-Caspase-8–mediated pyroptosis. RIPK1, Receptor-interacting protein kinase 1; FADD, Fas-associating protein with a novel death domain; mROS, mitochondrial reactive oxygen species.
